Olfr1032 (MGI:MGI:3030866)
Organism: Mus musculus
Type: Gene Ontology causal activity model

Annotated activities:
- Or5m3 acts causally upstream of or within sensory perception of smell [sequence alignment: PMID 14611657]
- Or5m3 acts causally upstream of or within G protein-coupled receptor signaling pathway [sequence alignment: PMID 14611657]
- Or5m3 has olfactory receptor activity [sequence alignment: PMID 14611657]
Other statements:
- Or5m3 (located in membrane) [sequence alignment: PMID 14611657]